Graphical Summary
ROS-dependent activation of RhoA/Rho-kinase in pulmonary artery: Role of Src-family kinases and ARHGEF1. Charles E. MacKay, et al. Free Radic Biol Med. 2017 Sep;110:316-331. PMC5542024, Fig. 9

Graphical Summary. ROS-induced contractile signalling pathway in rat pulmonary artery. Reactive oxygen species (ROS: superoxide and H2O2) generated in response to GPCR (presumably via NADPH-oxidase, NOX), LY83583 (via quinone oxidoreductase, QOR), or hypoxia (from mitochondria, mito), activate Src-family kinases (SrcFK) either via direct oxidation or via oxidative inhibition of c-Src kinase (CSK) or inhibitory tyrosine phosphatases (PTP). This is followed by sequential activation of ARHGEF1, RhoA and Rho-kinase, resulting in enhanced MYPT-1 and MLC20 phosphorylation and contraction. Boxed red text indicates treatments/antagonists that inhibit responses or activity of each component in the pathway. Temp/ebs = antioxidants Tempol & ebselen; SOD/cat = superoxide dismutase and catalase; PP2 = SrcFK inhibitor; rot/myx = mitochondrial electron transfer chain inhibitors rotenone & myxothiazol; Y16 = inhibitor of RGS domain containing RhoAGEFs. Question mark indicates steps shown previously but not examined in this study.

Automatic matches of the figure's words to Homo sapiens gene names (unchecked): CSK, ARHGEF1, CAT, RHOA
